Comparison of glucose signaling pathways in S
Characterization of KlGRR1 and SMS1 Genes, Two New Elements of the Glucose Signaling Pathway of Kluyveromyces lactis . Martina Hnatova, et al. Eukaryot Cell. 2008 Aug;7(8):1299-1308. PMC2519775, F1

Comparison of glucose signaling pathways in S. cerevisiae and K. lactis. A simplified model of the Snf3/Rgt2/Rag4-dependent pathway in the two yeasts is presented. Phosphorylation events on Std1/Mth1, Rgt1, and Sck1 are indicated (P). The Gpr1/Gpa2-dependent signaling pathway, known to participate in ScRgt1 regulation (phosphorylation) in S. cerevisiae, is not represented.
